C-8 sterol isomerase (ERG2, UniProt P32352)

Organism: Saccharomyces cerevisiae S288C
EC: 5.-.-.-

Function:
Catalyzes the reaction which results in unsaturation at C-7 in the B ring of sterols.

Reactions catalysed:
fecosterol => Episterol
Zymosterol <=> 5a-cholesta-7,24-dien-3B-ol